Regulon: murR regulon
Organism: Escherichia coli str. K-12 substr. MG1655
Source: Abasy Atlas
Regulator gene: b2427, DNA-binding transcriptional dual regulator MurR

Repressed targets (2):
- murP (b2429), N-acetylmuramic acid PTS permease / anhydro-N-acetylmuramic acid permease: strong evidence
- murQ (b2428), N-acetylmuramic acid 6-phosphate etherase: strong evidence

Targets with both effects (1):
- murR (b2427), MurR: strong evidence
